RNA-with-3-prime-pp-5-prime-G-cap (cpd37035) in ModelSEED biochemistry

formula C15H19N5O17P3R2, charge -3; SMILES *OP(=O)([O-])OC[C@H]1O[C@@H](*)[C@H](O)[C@@H]1OP(=O)([O-])OP(=O)([O-])OC[C@H]1O[C@@H](n2cnc3c(=O)[nH]c(N)nc32)[C@H](O)[C@@H]1O

Synonyms: an [RNA]-3'-ribonucleoside-3'-(5'-diphosphoguanosine)

MetaCyc RNA-with-3-prime-pp-5-prime-G-cap

Formed in:
- GTP + H+ + 3-Prime-Phosphate-Terminated-RNAs <=> PPi + RNA-with-3-prime-pp-5-prime-G-cap (rxn43031)
- 2 H+ + 3-Prime-Phosphate-Terminated-RNAs + RNA-3-prime-P-cyclase-L-lysine-guanylate <=> Protein-Histidines + RNA-with-3-prime-pp-5-prime-G-cap (rxn45717)
- 2 H+ + 3-Prime-Phosphate-Terminated-RNAs + RNA-Ligase-L-histidine-guanylate <=> Protein-Histidines + RNA-with-3-prime-pp-5-prime-G-cap (rxn47538)
Consumed in:
- RNA-with-3-prime-pp-5-prime-G-cap <=> H+ + GMP + Cyclic-Phosphate-Terminated-RNAs (rxn43788)
- 5Prime-OH-Terminated-RNAs + RNA-with-3-prime-pp-5-prime-G-cap <=> H+ + GMP + RNA-Holder (rxn43873)